methoxy meroacid ACP (cpd15983) in ModelSEED biochemistry

formula C67H127N2O8PRS, charge -1, mass 1151.0

BiGG mmeroacidACP

Formed in:
- 30 NADPH + 26 H+ + 15 Malonyl-acyl-carrierprotein- + hexacosanoate <=> 16 H2O + 30 NADP + 15 CO2 + 14 ACP + methoxy meroacid ACP (rxn10630)
Consumed in:
- H2O + S-Adenosyl-L-methionine + methoxy meroacid ACP <=> S-Adenosyl-homocysteine + H+ + methyl hydroxy methoxy meroacid ACP (rxn10649)
- S-Adenosyl-L-methionine + methoxy meroacid ACP <=> S-Adenosyl-homocysteine + H+ + cyclopropanated methoxy-meroacid ACP (1 cyclopropane ring) (rxn10662)